Relations of Saccharomyces cerevisiae 2-oxobutanoic acid in KEGG, through Pathway Commons
The pairs below are inferred automatically from reactions and complexes. Any citations are for those, not for the pair itself.

2-oxobutanoic acid is produced from L-selenomethionine.